Oxolinic acid (USAN/INN)
KEGG drug D02301
Also called: OA; Aqualinic (TN)

[Properties]
  Formula: C13H11NO5
  Exact mass: 261.0637
  Mol weight: 261.23

[Efficacy]
  Antibacterial, Nucleic acid biosynthesis inhibitor

[Targets]
  DNA gyrase
  topoisomerase IV

[Class]
  Antibacterial
  DG01550  Quinolone

[Classification]
  Anatomical Therapeutic Chemical (ATC) classification > J ANTIINFECTIVES FOR SYSTEMIC USE > J01 ANTIBACTERIALS FOR SYSTEMIC USE > J01M QUINOLONE ANTIBACTERIALS > J01MB Other quinolones > J01MB05 Oxolinic acid
  Drug groups > Antibacterial > DG01550  Quinolone
  Antimicrobials > Antibacterials > Nucleic acid synthesis inhibitor > Other quinolone

[Comment]
  Same as: C11342
  ATC code: J01MB05

[Cross-references]
  CAS: 14698-29-4
  PubChem: 7849360
  PDB-CCD: OXI[PDBj]
  LigandBox: D02301
  NIKKAJI: J8.514F
